Protoheme IX farnesyltransferase (gene CTAB, UniProt Q5GSX9, HMDBP13646); also called Heme B farnesyltransferase, Heme O synthase

Organism: Wolbachia endosymbiont strain TRS of Brugia malayi
EC: 2.5.1.141
Specific function: Converts heme B (protoheme IX) to heme O by substitution of the vinyl group on carbon 2 of heme B porphyrin ring with a hydroxyethyl farnesyl side group.
Domains: UbiA (PF01040)

Associated metabolites
Hydroxyethyl

Pathways
Biosynthesis of cofactors (map01240); Biosynthesis of secondary metabolites (map01110); heme O biosynthesis; Oxidative phosphorylation (map00190); Porphyrin and chlorophyll metabolism (map00860)

Gene Ontology
Biological process: heme O biosynthetic process
Cellular component: integral to membrane; plasma membrane
Molecular function: protoheme IX farnesyltransferase activity

References
PMID 15780005